Mir673 (MGI:MGI:3629894)
GO-CAM causal activity model. Organism: Mus musculus.

Annotated activities:
- Mir673 acts causally upstream of or within long-term synaptic potentiation [expression pattern: PMID 25858512]